Kinetic measurements of one enzymatic reaction
Enterococcus faecium: D-alanine---D-alanine ligase (EC 6.3.2.4), vanA (P25051). Source: Identification of vancomycin resistance protein VanA as a D-alanine:D-alanine ligase of altered substrate specificity (PMID 1998664).
  forward direction; recombinant; pH 8.6; concentration(D-Alanine) 0.005 M, Km(D-Norleucine) 0.015 M

Reaction: ATP + D-Alanine + D-Norleucine <-> ADP + Phosphate + D-Alanyl-D-norleucine (SABIO-RK)
MetaNetX Reaction: MNXR133861